Col6a4 (MGI:MGI:1915803)
GO-CAM causal activity model. Organism: Mus musculus.

Annotated activities:
- Col6a4 has collagen binding [PMID 18400749]
Other statements:
- Col6a4 (located in extracellular region) [PMID 18400749]
- Col6a4 (part of protein-containing complex) [PMID 18400749]